# CBR1, carbonyl reductase 1 (Homo sapiens)

Lipid-related gene in the LIPID MAPS Proteome Database (LMP006790). Gene ID 873. UniProt P16152.

Synonyms: CBR; SDR21C1; hCBR1
Alternate names: carbonyl reductase [NADPH] 1; carbonyl reductase (NADPH) 1; prostaglandin 9-ketoreductase; prostaglandin-E(2) 9-reductase; NADPH-dependent carbonyl reductase 1; 15-hydroxyprostaglandin dehydrogenase; short chain dehydrogenase/reductase family 21C, member 1
Map Location: 21q22.13
EC Number: 1.1.1.184
Summary: The protein encoded by this gene belongs to the short-chain dehydrogenases/reductases (SDR) family, which function as NADPH-dependent oxidoreductases having wide specificity for carbonyl compounds, such as quinones, prostaglandins, and various xenobiotics. Alternatively spliced transcript variants have been found for this gene. [provided by RefSeq, Nov 2013]
Biophysicochemical Properties: Kinetic parameters: KM=30 uM for S-nitrosoglutathione {ECO
Catalytic Activity: (13E)-(15S)-11-alpha,15-dihydroxy-9-oxoprost- 13-enoate + NADP(+) = (13E)-11-alpha-hydroxy-9,15-dioxoprost-13- enoate + NADPH.
Catalytic Activity: (5Z,13E)-(15S)-9-alpha,11-alpha,15- trihydroxyprosta-5,13-dienoate + NADP(+) = (5Z,13E)-(15S)-11- alpha,15-dihydroxy-9-oxoprosta-5,13-dienoate + NADPH.
Catalytic Activity: R-CHOH-R' + NADP(+) = R-CO-R' + NADPH.
Enzyme Regulation: Inhibited by quercetin, rutenin and its derivatives. {ECO
Function: NADPH-dependent reductase with broad substrate specificity. Catalyzes the reduction of a wide variety of carbonyl compounds including quinones, prostaglandins, menadione, plus various xenobiotics. Catalyzes the reduction of the antitumor anthracyclines doxorubicin and daunorubicin to the cardiotoxic compounds doxorubicinol and daunorubicinol. Can convert prostaglandin E2 to prostaglandin F2-alpha. Can bind glutathione, which explains its higher affinity for glutathione-conjugated substrates. Catalyzes the reduction of S-nitrosoglutathione. {ECO
Similarity: Belongs to the short-chain dehydrogenases/reductases (SDR) family.
Subcellular Location: Cytoplasm.
Subunit: Monomer. {ECO
KEGG pathways: Arachidonic acid metabolism; Chemical carcinogenesis; Metabolism of xenobiotics by cytochrome P450
Reactome pathways: Synthesis of Prostaglandins (PG) and Thromboxanes (TX)
GO function: 15-hydroxyprostaglandin dehydrogenase (NADP+) activity (IEA); carbonyl reductase (NADPH) activity (IDA); oxidoreductase activity, acting on NAD(P)H, quinone or similar compound as acceptor (IDA); prostaglandin-E2 9-reductase activity (IEA)
GO process: arachidonic acid metabolic process (TAS); cyclooxygenase pathway (TAS); drug metabolic process (IDA); epithelial cell differentiation (IEP); oxidation-reduction process (IDA); small molecule metabolic process (TAS); vitamin K metabolic process (IDA)
GO component: cytosol (TAS); extracellular vesicular exosome (IDA); vesicle (IDA)
Domains: Glucose/ribitol dehydrogenase; NAD(P)-binding domain; Short-chain dehydrogenase/reductase SDR; Short-chain dehydrogenase/reductase, conserved site